Pathway figure: Genome engineering Drosophila TGFB/BMP signaling
Paper: A genome-engineered tool set for Drosophila TGF-β/BMP signaling studies. Clara-Maria Ell, et al. Development. 2024 Nov 15;151(22). PMC11607693, F1
Automatic matches of the figure's words to Homo sapiens gene names (unchecked): DIP, SMAD2, CFP, GPI, TTLL12, KAZA1, SPARC

Caption: Genome engineering Drosophila TGF-β/BMP signaling. (A) Overview of the TGF-β/BMP signaling pathway, with an emphasis on components that have been modified in this study (shown in color). (B) Two-step genome-engineering strategy exemplified with Sax. CRISPR/Cas9-mediated homology-directed repair was used to replace the target sequence with an attP-containing cassette. After removal of the dsRed selection marker, the genomic locus was restored with tagged versions of the gene by standard ФC31 transgenesis. The mini-white selection marker was excised by Cre recombinase. Exact strategies for the other TGF-β/BMP components are depicted in Fig. S1. Note that, in the case of Dally, Pent, Tkv and Put, homologous recombination as described in Baena-Lopez et al. (2013) was used to generate the attP,KO lines. bp, base pairs; CDS, coding sequence; UTR, untranslated region. (C) In-scale overview of tagged TGF-β/BMP components to visualize the position of the tag (shown in color) in relation to protein domains. At least one but up to five tagged variants are available for all components. For simplicity, all components tagged with 3×HA are termed HA-X or X-HA. Note the exception of Tkv, for which the 3×HA-tagged version is termed Tkv-3×HA, a single HA-tagged version is termed Tkv-HA, and versions tagged with a single copy of HA and eGFP are termed Tkv-HAeGFP and Tkv-eGFPHA. Variants marked by an asterisk are not viable in homozygosity. Grey rectangles at the glypicans indicate the position of the glycosylphosphatidylinositol (GPI) attachment site. aa, amino acids; GPI, GPI anchor; GS, GS domain; Homeo, homeodomain; Kazal, Kazal domain; Kinase, kinase domain; LBD, ligand-binding domain; MH1, MH1 domain; MH2, MH2 domain; SPARC, Secreted Protein Acidic and Rich in Cysteine domain; SP, signal peptide; TM, transmembrane domain; TY, thyroglobulin type 1 domain; ZF, zinc finger domain
